Transcription factor: CREB3L4 (cAMP responsive element binding protein 3 like 4)
Species: Homo sapiens
Database: TRRUST v2
Content: regulatory links found by sentence-based text mining and checked by hand

Targets, direction not stated (1):
- DNAJC12 (DnaJ heat shock protein family (Hsp40) member C12): PMID 24122553
